Organism: Arabidopsis thaliana
Source: AraCyc PMN 17

Reactions in order:
1. D-ribose 5-phosphate + ATP <=> H+ + 5-phospho-α-D-ribose 1-pyrophosphate + AMP (EC 2.7.6.1)
   enzyme: ribose-phosphate diphosphokinase, encoded by AT2G35390; evidence: PMID 10082968. Note: The cDNA (PRS1) encoding phosphoribosyl diphosphate synthase 1 (PRPP synthase 1) was identified and isolated from Arabidopsis thaliana. The molecular function of the enzyme was confirmed by recombinant expression of the protein in E. coli. PRPP synthase 1 activity was dependent on the presence of inorganic phosphate (Pi) and converted ribosyl-α-1-diphosphate (RPP) to phosphor ribosyl-alpha-1-diphosphate (PRPP) with a specific activity of 470 nmol/min per mg protein [PMID 10082968].
   enzyme: ribose-phosphate diphosphokinase, encoded by AT2G42910; evidence: PMID 10082968. Note: The cDNA (PRS4) encoding phosphoribosyl diphosphate synthase 4 (PRPP synthase 4) was identified and isolated from Arabidopsis thaliana. The molecular function of the enzyme was confirmed by recombinant expression of the protein in E. coli. PRPP synthase 4 activity was independent on the presence of inorganic phosphate (Pi) and converted ribosyl-α-1-diphosphate (RPP) to phosphor ribosyl-alpha-1-diphosphate (PRPP) with a specific activity of 49 nmol/min per mg protein. In comparison the conversion rate was 68 nmol/min per mg protein when Pi was present. The results have prompted the authors to suggest a novel class of PRPP synthases also based on their low sequence similarity and apparent phylogenetic divergence from the bacterial and mammalian PRPP synthases [PMID 10082968].
   enzyme: ribose-phosphate diphosphokinase, encoded by AT2G44530
   enzyme: ribose-phosphate diphosphokinase, encoded by AT1G32380; evidence: PMID 10082968. Note: The cDNA (PRS2) encoding phosphoribosyl diphosphate synthase 2 (PRPP synthase 2) was identified and isolated fromArabidopsis thaliana. The molecular function of the enzyme was confirmed by recombinant expression of the protein in E. coli. PRPP synthase 2 activity was dependent on the presence of inorganic phosphate (Pi) and converted ribosyl-α-1-diphosphate (RPP) to phosphor ribosyl-alpha-1-diphosphate (PRPP) with a specific activity of 130 nmol/min per mg protein [PMID 10082968].
   enzyme: ribose-phosphate diphosphokinase, encoded by AT1G10700; evidence: PMID 10082968. Note: The cDNA (PRS3) encoding phosphoribosyl diphosphate synthase 3 (PRPP synthase 3) was identified and isolated from Arabidopsis thaliana. The molecular function of the enzyme was confirmed by recombinant expression of the protein in E. coli. PRPP synthase 3 activity was independent on the presence of inorganic phosphate (Pi) and converted ribosyl-α-1-diphosphate (RPP) to phosphor ribosyl-alpha-1-diphosphate (PRPP) with a specific activity of 760 nmol/min per mg protein. In comparison the conversion rate was 660 nmol/min per mg protein when Pi was present. The results have prompted the authors to suggest a novel class of PRPP synthases also based on their low sequence similarity and apparent phylogenetic divergence from the bacterial and mammalian PRPP synthases [PMID 10082968].

Genes (5): AT2G35390, AT2G42910, AT2G44530, PRS2, PRS3

This is the pathway PRPP biosynthesis

Identifier: PWY0-662
Pathway class: Sugar Phosphate Biosynthesis
References: PMID 12700258, 11278632, 11604537, 10082968, 15820655, 28031352

Summary:
Supporting evidence for this pathway in Arabidopsis thaliana col: This pathway is on the list of Common Viridiplantae Pathways (CVP) generated for the COMET project, which includes pathways that are thought to be present in all or most Viridiplantae species including algae. All UPP pathways are automatically imported into databases regardless of Pathologic predictions. Summary from MetaCyc: 5-Phospho-α-D-ribose 1-diphosphate (PRPP) is an important metabolite required in the biosynthesis of purine and pyrimidine nucleotides, the amino acids L-histidine and L-tryptophan, and the cofactors NAD and NADP. It is utilized in the biosynthesis of tetrahydromethanopterin in certain archaeal species and in the biosynthesis of mycolyl-arabinogalactan-peptidoglycan complex in Mycobacterium tuberculosis. PRPP was discovered in the mid-1950s while searching for an enzyme that converted orotate to UMP [PMID 14392173, 13525411]. The enzyme catalyzing the synthesis of PRPP, EC 2.7.6.1, is ubiquitous among free-living organisms. So far, only certain obligate intracellular parasites such as some Chlamydia and Rickettsia species are known to lack the gene encoding it. Mammals contain three PRPP synthase-encoding genes, the yeast Saccharomyces cerevisiae contains five, and the plant Arabidopsis thaliana contains five genes as well [PMID 28031352].
